A compound

Properties:
* Formula: C18H20O3
* Exact mass: 284.1412
* Mol weight: 284.35

The compound described above: Allogibberic acid
KEGG compound C09061

Cross-references:
* CAS: 427-79-2
* PubChem: 11253
* ChEBI: 2598
* KNApSAcK: C00003402
* J-GLOBAL: J12.463J
